MNXR170856: reaction in the MetaNetX namespace

Reaction: N-(acetyl)-sphing-4-enine + 1-octadecanoyl-2-(9Z,12Z)-octadecadienoyl-sn-glycero-3-phosphocholine = 1-octadecanoyl-N-(acetyl)-sphing-4-enine + 2-(9Z,12Z-octadecadienoyl)-sn-glycero-3-phosphocholine
Mass and charge balanced.

The same reaction in each source database:
- Rhea 57112: 1-octadecanoyl-2-(9Z,12Z)-octadecadienoyl-sn-glycero-3-phosphocholine + N-(acetyl)-sphing-4-enine = 1-octadecanoyl-N-(acetyl)-sphing-4-enine + 2-(9Z,12Z-octadecadienoyl)-sn-glycero-3-phosphocholine
